L-histidine degradation II

Organisms with evidence: Pseudomonas putida, Bacillus subtilis, Homo sapiens, Pseudomonas fluorescens
Source: MetaCyc

Reaction steps:
1. L-histidine => ammonium + urocanate (EC 4.3.1.3; HISTIDINE-AMMONIA-LYASE-RXN)
   enzyme: histidase [Pseudomonas putida], encoded by hutH (P21310); cofactors: 3,5-dihydro-5-methylidene-4H-imidazol-4-one; activated by urocanate (allosteric); inhibited by urocanate (competitive)
   enzyme: histidase [Bacillus subtilis], encoded by hutH (BSU39350); cofactors: 3,5-dihydro-5-methylidene-4H-imidazol-4-one
   enzyme: histidase [Homo sapiens], encoded by HAL (P42357)
2. urocanate + H2O => 4-imidazolone-5-propanoate (EC 4.2.1.49; UROCANATE-HYDRATASE-RXN)
   enzyme: urocanase [Bacillus subtilis], encoded by hutU (BSU39360); cofactors: NAD+; activated by pyridoxal 5'-phosphate; inhibited by imidazole propionate (competitive)
   enzyme: urocanase [Pseudomonas putida], encoded by hutU (P25080); cofactors: NAD+; activated by urocanate; inhibited by phenylhydrazine, hydroxylamine, succinate (competitive), fumarate, imidazole propionate, hydrogen cyanide, borohydride
3. 4-imidazolone-5-propanoate + H2O => N-formimino-L-glutamate (EC 3.5.2.7; IMIDAZOLONEPROPIONASE-RXN)
   enzyme: imidazolone-5-propionate hydrolase [Bacillus subtilis], encoded by hutI (BSU39370)
   enzyme: imidazole propionase, gene not recorded; inhibited by hydroxylamine, p-chloromercuribenzoate, semicarbazide
   enzyme: imidazolonepropionase [Pseudomonas fluorescens], encoded by hutI (O31200)
4. H2O + N-formimino-L-glutamate => ammonium + N-formyl-L-glutamate (EC 3.5.3.13; FORMIMINOGLUTAMATE-DEIMINASE-RXN)
   enzyme: formiminoglutamate deiminase [Pseudomonas fluorescens], encoded by hutF (Q4KJP1); activated by urocanate; inhibited by tetranitromethane
5. N-formyl-L-glutamate + H2O => L-glutamate + formate (EC 3.5.1.68; N-FORMYLGLUTAMATE-DEFORMYLASE-RXN)
   enzyme: N-formylglutamate amidohydrolase [Pseudomonas putida], encoded by hutG (O31201); cofactors: Co2+; activated by N-formyl-L-glutamate, urocanate; inhibited by N-acetyl-L-glutamate (competitive), N-formyl-L-aspartate (competitive)

Genes (6): hutH, HAL, hutU, hutI, hutF, hutG

Identifier: PWY-5028
Pathway class: L-histidine Degradation
Expected taxonomic range: Pseudomonadota
